MNXR132441: reaction in the MetaNetX namespace

Reaction: Receptor-ligand complex = Progesterone-receptor + Nuclear matrix
Not balanced or not checked.

The same reaction in each source database:
- SABIO-RK 13897: Nuclear matrix + Progesterone-receptor = Receptor-ligand complex
